11-hydroxyprogesterone
Rattus norvegicus, Comparative Toxicogenomics Database, MeSH C030228

Effects on cell and tissue processes:
- [Soot affects regulation of metabolic process] which results in decreased abundance of 11-hydroxyprogesterone, in Serum (PMID 31437482)
